The neuroprotective and regenerative potential of parkin and GDNF/Ret signaling in the midbrain dopaminergic system.
The neuroprotective and regenerative potential of parkin and GDNF/Ret signaling in the midbrain dopaminergic system. Edgar R. Kramer. Neural Regen Res. 2015 Nov;10(11):1752-1753. PMC4705781, Figure 1

Converging signaling cascades of Ret and parkin to ensure mitochondrial integrity and SN DA neuron maintenance.Red arrows shows the new found activation of the NF-κB pathway through Ret via PI3K and Akt leading to stimulation of ATP synthesis through the mitochondrial complex I which enhances cell survival. ATP: Adenosine triphosphate; DA: dopaminergic; GDNF: glial cell line-derived neurotrophic factor; GFRα1: GDNF family receptor α1; MARK: mitogen-activated protein kinase; NF-κB: nuclear factor kappaB; PI3K: phosphoinositide 3-kinase; PINK1: PTEN-induced putative kinase 1; SN: substantia nigra.
